MNXR184278: reaction in the MetaNetX namespace

Reaction: S-ubiquitinyl-UCP-RBR-E3-L-cysteine = S-ubiquitinyl-UCP-E2-L-cysteine
Mass and charge balanced.
Compounds:
- S-ubiquitinyl-UCP-RBR-E3-L-cysteine (MNXM1091440; seedM:cpd36826), C5H9N2O2S*3, charge 2, SMILES [*][NH2+]CC(=O)SC[C@H]([NH2+][*])C([*])=O
- S-ubiquitinyl-UCP-E2-L-cysteine (MNXM1091464; seedM:cpd37068), C5H9N2O2S*3, charge 2, SMILES [*][NH2+]CC(=O)SC[C@H]([NH2+][*])C([*])=O

The same reaction in each source database:
- ModelSEED rxn41855: S-ubiquitinyl-UCP-E2-L-cysteine = S-ubiquitinyl-UCP-RBR-E3-L-cysteine
